Oleoylglycerone phosphate
KEGG compound C03630

Properties:
- Formula: C21H39O7P
- Exact mass: 434.2433
- Mol weight: 434.5039

Cross-references:
- PubChem: 6413
- ChEBI: 36475
- NIKKAJI: J880.435D
